Operon: ubiG
Organism: Escherichia coli K-12 MG1655
Source: RegulonDB 14.5
Location: 2339567-2340289, forward strand
Promoter sequences: the transcription start is the capital letter

Genes in order:
1. ubiG (b2232): bifunctional 3-demethylubiquinone-8 3-O-methyltransferase and 2-octaprenyl-6-hydroxyphenol methylase

Transcription units:
- ubiG, from promoter ubiGp (sigma70), start -28 from ubiG, sequence gcgcagtttgaggtaaacctatacgctttattcacatccaatgcctgatatactcgtttgTcttgccaattacggagtaga; activated by CRP-cyclic-AMP. Unrated evidence, PMID 2830238.
